Compound: (5R)-Carbapen-2-em-3-carboxylate
KEGG compound C06669
Also called: 1-Carbapen-2-em-3-carboxylic acid; (5R)-Carbapenem-3-carboxylic acid; (5R)-Carbapenem-3-carboxylate; (5R)-7-Oxo-1-azabicyclo[3.2.0]hept-2-ene-2-carboxylate

## Properties
* Formula: C7H7NO3
* Exact mass: 153.0426
* Mol weight: 153.14

## Reactions
* (3S,5S)-Carbapenam-3-carboxylic acid + 2-Oxoglutarate + Oxygen <=> (5R)-Carbapen-2-em-3-carboxylate + Succinate + CO2 + H2O (R10415, EC 1.14.20.3, 1.14.20.-)
* (5R)-Carbapen-2-em-3-carboxylate + L-Cysteine <=> C20817 + CO2 (R10736)
* Pantetheine + (5R)-Carbapen-2-em-3-carboxylate + S-Adenosyl-L-methionine <=> 6-Desethyl-OA-6129 A + 5'-Deoxyadenosine + L-Methionine (R13538, EC 4.4.1.44)

## Pathways
* Carbapenem biosynthesis (map00332)
* Metabolic pathways (map01100)
* Biosynthesis of secondary metabolites (map01110)

## Modules
* Carbapenem-3-carboxylate biosynthesis, pyrroline-5-carboxylate + malonyl-CoA => carbapenem-3-carboxylate (M00675)

## Classification
* Secondary metabolites in pathway maps [br08011.html] > Biosynthetic pathways and modules of secondary metabolites

## Cross-references
* PubChem: 8894
* NIKKAJI: J1.466.424F
